Glycogen breakdown (glycogenolysis)

Organism: Homo sapiens
Source: Reactome R-HSA-70221; GO: glycogen catabolic process (GO:0005980)

Cytosolic glycogen breakdown occurs via the same chemical steps in all tissues but is separately regulated via tissue specific isozymes and signaling pathways that enable distinct physiological fates for liver glycogen and that in other tissues. Glycogen phosphorylase, which can be activated by phosphorylase kinase, catalyzes the removal of glucose residues as glucose 1-phosphate from the ends of glycogen branches. The final four residues of each branch are removed in two steps catalyzed by debranching enzyme, and further glycogen phosphorylase activity completes the process of glycogen breakdown. The figure shows the actions of phosphorylase and debranching enzyme. The first glucose residue in each branch is released as free glucose; all other residues are released as glucose 1-phosphate. The latter molecule can be converted to glucose 6-phosphate in a step shared with other pathways (Villar-Palasi and Larner 1970; Hers 1976).
Glycogen can also be taken up into lysosomes, where it is normally broken done by the action of a single enzyme, lysosomal alpha-glucosidase (GAA).
Enzymes in liver generate 1,5-anhydro-D-fructose from glycogen, which in turn can be reduced to 1,5-anhydro-D-glucitol, a sequence of events that may represent a novel minor pathway for glycogen breakdown (Kametani et al. 1996).
Evidence (PubMed): 9022716, 183599, 4320262

Parent pathway: Glycogen metabolism

Steps, following the curated links (steps without a link are placed after those that make their inputs):

Step 1. PYGM b dimer:AMP complex => PYGM dimer, b form + 2 AMP
PYGM b dimer:AMP → 2 AMP + PYGM dimer, b form
Takes place in: cytosol
Cytosolic, non-phosphorylated PGYM dimers (b form) complexed with AMP can reversibly dissociate (Rath et al. 2000).
Where:
  PYGM b dimer:AMP = complex of 2 AMP, 2 PXLP-PYGM
  PXLP-PYGM: with N6-pyridoxal phosphate-L-lysine at 681
  PYGM dimer, b form = complex of 2 PXLP-PYGM
Evidence (PubMed): 10949035
Next: step 3, step 2

Step 2. PYGM dimer, b form + 2 AMP => PYGM b dimer:AMP complex
2 AMP + PYGM dimer, b form → PYGM b dimer:AMP
Takes place in: cytosol
Catalyst: PYGM dimer, b form, AMP binding
Inhibitors (-): G6P | ATP
Cytosolic, non-phosphorylated PGYM dimers (b form) can reversibly bind AMP. This reaction is negatively regulated by ATP and glucose 6-phosphate and is the means by which high levels of these molecules repress PGYM activity (Rath et al. 2000).
Where:
  G6P = alpha-D-glucose 6-phosphate(2-)
Evidence (PubMed): 10949035
Next: step 7, step 13

Step 3. L-seryl-(protein) + ATP => O-phospho-L-seryl-(protein) + ADP + H(+)
2 ATP + PYGM dimer, b form → 2 ADP + PYGM dimer a form + 2 H+
Takes place in: cytosol
Catalyst: phosphorylase kinase complex (PHKM), phosphorylase kinase activity (active unit: PHKG1) (EC 2.7.11.19)
Activators (+): Ca2+
The cytosolic phosphorylase kinase complex catalyzes the phosphorylation of the subunits of the glycogen phosphorylase (PYGM) dimer. Two forms of phosphorylase kinase complex have been described (Brushia and Walsh 1999). The one annotated here, consisting of four copies each of PHKA1 (alpha regulatory) (Burwinkel et al 2003), PHKB (beta regulatory) (Burwinkel et al. 2003), PHKG1 (gamma catalytic) (Burwinkel et al. 2003) and CALM (calmodulin) subunits is abundant in muscle and its action on the form of phosphorylase (PYGM) abundant in muscle is described.
While initial studies of PGYM from rabbit muscle suggested that it is a homotetramer (Keller and Cori 1953), more recent work indicates that under physiological conditions the enzyme occurs as a homodimer (Huang and Graves 1970) and a dimeric structure for the human enzyme is inferred here.
Where:
  PYGM dimer a form = complex of 2 phospho-PYGM
  phospho-PYGM: with O-phospho-L-serine at 15, N6-pyridoxal phosphate-L-lysine at 681
  phosphorylase kinase complex (PHKM) = complex of 4 PHKB, 4 PHKG1, 4 CALM1, 4 PHKA1
Evidence (PubMed): 12825073, 10487978, 13115432, 5461220
Next: step 7, step 13

Step 4. PYGB b dimer:AMP complex => PGYB dimer, b form + 2 AMP
PYGB b dimer:AMP → 2 AMP + PYGB dimer b form
Takes place in: cytosol
Cytosolic, non-phosphorylated PGYB dimers (b form) complexed with AMP can reversibly dissociate. This reaction is inferred from the AMP-binding properties of the closely homologous PGYM complex (Rath et al. 2000).
Where:
  PYGB b dimer:AMP = complex of 2 AMP, 2 PXLP-PYGB
  PXLP-PYGB: with N6-pyridoxal phosphate-L-lysine at 681
  PYGB dimer b form = complex of 2 PXLP-PYGB
Next: step 5

Step 5. L-seryl-(protein) + ATP => O-phospho-L-seryl-(protein) + ADP + H(+)
PYGB dimer b form + 2 ATP → 2 ADP + PYGB dimer a form + 2 H+
Takes place in: cytosol
Catalyst: phosphorylase kinase complex (PHKM), phosphorylase kinase activity (active unit: PHKG1) (EC 2.7.11.19)
Activators (+): Ca2+
The phosphorylation of glycogen phosphorylase PYGB by the widely expressed form of the phosphorylase kinase complex is inferred from its activity on PGYM (Newgard et al. 1989).
Where:
  PYGB dimer a form = complex of 2 phospho-PYGB
  phospho-PYGB: with O-phospho-L-serine at 15, N6-pyridoxal phosphate-L-lysine at 681
Evidence (PubMed): 2667896
Next: step 7, step 13

Step 6. PYGB dimer, b form + 2 AMP => PYGB b dimer:AMP complex
2 AMP + PYGB dimer b form → PYGB b dimer:AMP
Takes place in: cytosol
Catalyst: PYGB dimer b form, AMP binding
Cytosolic, non-phosphorylated PGYB dimers (b form) can reversibly bind AMP. This reaction is inferred from the AMP-binding properties of human PGYL and closely homologous PGYM proteins from other species (Newgard et al. 1989; Rath et al. 2000).
Evidence (PubMed): 10949035, 2667896
Next: step 7, step 13

Step 7. ((1->4)-alpha-D-glucosyl)(n) + phosphate => ((1->4)-alpha-D-glucosyl)(n-1) + alpha-D-glucose 1-phosphate
glycogen-glycogenin-1 dimer + Pi → limit dextrin-glycogenin-1 dimer + G1P
Takes place in: cytosol
Catalyst: active PYGM and PYGB dimers, glycogen phosphorylase activity (EC 2.4.1.1)
The PYGM and PYGB forms of glycogen phosphorylase catalyze the reaction of orthophosphate and glycogen-glycogenin 1 to form D-glucose 1-phosphate and limit dextrin-glycogenin 1. This reaction occurs on the surfaces of cytosolic glycogen granules. The phosphorylated forms of PYGM and PYGB dimers (a form) are catalytically active; the non-phosphorylated dimers (b form) become active when complexed with AMP. In the body, this reaction takes place in tissues other than the liver where its sensitivity to AMP allows glucose mobilization in response to acute energy needs of the individual cell, and hormonally mediated phosphorylation can stimulate increased glucose production, still for use by the individual producing cell, in response to stress signals. These reactions have not been characterized in detail but are inferred to occur from the very close similarity among PGYM, PGYB, and PGYL (Newgard et al. 1989; Rath et al. 2000).
Where:
  glycogen-glycogenin-1 dimer = complex of 2 glycogen-GYG1, Mn2+
  glycogen-GYG1: with O4'-glucosyl-L-tyrosine at 195
  limit dextrin-glycogenin-1 dimer = complex of Mn2+, 2 limit dextrin-glycogenin-1 (GYG1)
  limit dextrin-glycogenin-1 (GYG1): with O4'-glucosyl-L-tyrosine at 194
  G1P = alpha-D-glucose 1-phosphate(2-)
  active PYGM and PYGB dimers = any of PYGM b dimer:AMP, PYGM dimer a form, PYGB b dimer:AMP, PYGB dimer a form
Evidence (PubMed): 10949035, 2667896
Next: step 10, step 14

Step 8. L-seryl-(protein) + ATP => O-phospho-L-seryl-(protein) + ADP + H(+)
PYGL dimer b form + 2 ATP → PYGL dimer a form + 2 ADP + 2 H+
Takes place in: cytosol
Catalyst: phosphorylase kinase complex (PHKL), phosphorylase kinase activity (active unit: PHKG2) (EC 2.7.11.19)
Activators (+): Ca2+
The cytosolic phosphorylase kinase complex catalyzes the phosphorylation of glycogen phosphorylase (PYGL). Two forms of phosphorylase kinase complex have been described (Brushia and Walsh 1999). The one annotated here, consisting of four copies each of PHKA2 (alpha regulatory) (van den Berg et al. 1995), PHKB (beta regulatory) (Burwinkel et al. 2003a), PHKG2 (gamma catalytic) (Burwinkel et al. 2003b; Maichele et al. 2006) and CALM (calmodulin) subunits is abundant in liver and its action on the form of phosphorylase (PYGL) abundant in liver is described.
While initial studies of glycogen phosphorylase PGYM from rabbit muscle suggested that it is a homotetramer (Keller and Cori 1953), more recent work indicates that under physiological conditions the enzyme occurs as a homodimer (Huang and Graves 1970) and a dimeric structure for human PYGL enzyme is inferred here.
Where:
  PYGL dimer b form = complex of 2 PXLP-PYGL
  PXLP-PYGL: with N6-pyridoxal phosphate-L-lysine at 681
  PYGL dimer a form = complex of 2 phospho-PYGL
  phospho-PYGL: with O-phospho-L-serine at 15, N6-pyridoxal phosphate-L-lysine at 681
  phosphorylase kinase complex (PHKL) = complex of 4 PHKB, 4 CALM1, 4 PHKA2, 4 PHKG2
Evidence (PubMed): 8896567, 12825073, 10487978, 13115432, 5461220, 12930917, 7847371
Next: step 12, step 9

Step 9. glycogen-glycogenin-2 + n orthophosphate => limit dextrin-glycogenin-2 + n D-glucose 1-phosphate [PYGL]
glycogen-glycogenin-2 dimer + Pi → limit dextrin-glycogenin-2 dimer + G1P
Takes place in: cytosol
Catalyst: PYGL dimer a form, glycogen phosphorylase activity (EC 2.4.1.1)
The phosphorylated PYGL dimer (a form) of glycogen phosphorylase catalyzes the reaction of orthophosphate and glycogen-glycogenin 1 to form D-glucose 1-phosphate and limit dextrin-glycogenin 1. This reaction occurs on the surfaces of cytosolic glycogen granules. Non-phosphorylated PYGL dimers (b form) are catalytically inactive even in the presence of AMP. In the body, this reaction takes place in the liver where its dependence on hormonally stimulated PYGL phosphorylation (and lack of sensitivity to AMP) allow glucose mobilization in response to a demand for glucose from the rest of the body (Newgard et al. 1989; Rath et al. 2000).
Where:
  glycogen-glycogenin-2 dimer = complex of 2 glycogen-GYG2, Mn2+
  glycogen-GYG2: with O4'-glucosyl-L-tyrosine at 228
  limit dextrin-glycogenin-2 dimer = complex of 2 GN2 (GYG2), Mn2+
  GN2 (GYG2): with O4'-glucosyl-L-tyrosine at 196
Evidence (PubMed): 10949035, 2667896
Next: step 10, step 14
Leads on, in another pathway, to: UTP + D-glucose 1-phosphate => pyrophosphate + UDP-glucose (in Glycogen synthesis)

Step 10. limit dextrin-glycogenin => ((1,6)-alpha-glucosyl)poly((1,4)-alpha-glucosyl) glycogenin
limit dextrin-glycogenin dimer → ((1,6)-alpha-glucosyl)poly((1,4)-alpha-glucosyl)GYG dimer
Takes place in: cytosol
Catalyst: AGL, 4-alpha-glucanotransferase activity (EC 2.4.1.25)
Cytosolic debranching enzyme associated with glycogen granules transfers 3-glucose blocks from branches to the main linear polyglucose chain of limit dextrin formed on glycogenin 1 or glycogenin 2 (Chen et al. 1988; Shen et al. 1996).
Where:
  limit dextrin-glycogenin dimer = any of limit dextrin-glycogenin-1 dimer, limit dextrin-glycogenin-2 dimer
  ((1,6)-alpha-glucosyl)poly((1,4)-alpha-glucosyl)GYG dimer = any of ((1,6)-alpha-glucosyl)poly((1,4)-alpha-glucosyl)GYG1 dimer, ((1,6)-alpha-glucosyl)poly((1,4)-alpha-glucosyl)GYG2 dimer
  ((1,6)-alpha-glucosyl)poly((1,4)-alpha-glucosyl)GYG1 dimer = complex of 2 ((1,6)-alpha-glucosyl)poly((1,4)-alpha-glucosyl)GYG1, Mn2+
  ((1,6)-alpha-glucosyl)poly((1,4)-alpha-glucosyl)GYG1: with O4'-glucosyl-L-tyrosine at 194
  ((1,6)-alpha-glucosyl)poly((1,4)-alpha-glucosyl)GYG2 dimer = complex of Mn2+, 2 ((1,6)-alpha-glucosyl)poly((1,4)-alpha-glucosyl)GYG2
  ((1,6)-alpha-glucosyl)poly((1,4)-alpha-glucosyl)GYG2: with O4'-glucosyl-L-tyrosine at 196
Evidence (PubMed): 2961257, 8755644
Next: step 11

Step 11. ((1,6)-alpha-glucosyl)poly((1,4)-alpha-glucosyl)glycogenin => poly{(1,4)-alpha-glucosyl} glycogenin + alpha-D-glucose
((1,6)-alpha-glucosyl)poly((1,4)-alpha-glucosyl)GYG dimer → Glc + poly((1,4)-alpha-glucosyl)GYG dimer
Takes place in: cytosol
Catalyst: AGL, amylo-alpha-1,6-glucosidase activity (EC 3.2.1.33)
At the beginning of this reaction, 1 molecule of '{(1,6)-alpha-glucosyl}poly{(1,4)-alpha-glucosyl}glycogenin-2' is present. At the end of this reaction, 1 molecule of 'alpha-D-glucose', and 1 molecule of 'poly{(1,4)-alpha-glucosyl}glycogenin-2' are present.
This reaction takes place in the 'cytoplasm' and is mediated by the 'amylo-alpha-1,6-glucosidase activity' of 'glycogen debranching enzyme'.
Where:
  Glc = D-glucopyranose
  poly((1,4)-alpha-glucosyl)GYG dimer = any of poly((1,4)-alpha-glucosyl)GYG1 dimer, poly((1,4)-alpha-glucosyl)GYG2 dimer
  poly((1,4)-alpha-glucosyl)GYG1 dimer = complex of 2 poly((1,4)-alpha-glucosyl)GYG1, Mn2+
  poly((1,4)-alpha-glucosyl)GYG1: with O4'-glucosyl-L-tyrosine at 195
  poly((1,4)-alpha-glucosyl)GYG2 dimer = complex of 2 poly((1,4)-alpha-glucosyl)GYG2, Mn2+
  poly((1,4)-alpha-glucosyl)GYG2: with O4'-glucosyl-L-tyrosine at 228
Evidence (PubMed): 2961257, 9691087
Next: step 12, step 13

Step 12. ((1->4)-alpha-D-glucosyl)(n) + phosphate => ((1->4)-alpha-D-glucosyl)(n-1) + alpha-D-glucose 1-phosphate
poly((1,4)-alpha-glucosyl)GYG2 dimer + Pi → GYG2 dimer + G1P
Takes place in: cytosol
Catalyst: PYGL dimer a form, glycogen phosphorylase activity (EC 2.4.1.1)
The phosphorylated PYGL dimer (a form) of glycogen phosphorylase catalyzes the reaction of orthophosphate and poly((1,4)-alpha-glucosyl) glycogenin-2 to form D-glucose 1-phosphate and glycogenin-2. This reaction occurs on the surfaces of cytosolic glycogen granules. Non-phosphorylated PYGL dimers (b form) are catalytically inactive even in the presence of AMP. In the body, this reaction takes place in the liver where its dependence on hormonally stimulated PYGL phosphorylation (and lack of sensitivity to AMP) allow glucose mobilization in response to a demand for glucose from the rest of the body (Newgard et al. 1989; Rath et al. 2000).
Where:
  GYG2 dimer = complex of 2 GYG2, Mn2+
Evidence (PubMed): 10949035, 2667896
Next: step 14

Step 13. ((1->4)-alpha-D-glucosyl)(n) + phosphate => ((1->4)-alpha-D-glucosyl)(n-1) + alpha-D-glucose 1-phosphate
Pi + poly((1,4)-alpha-glucosyl)GYG1 dimer → GYG1 dimer + G1P
Takes place in: cytosol
Catalyst: active PYGM and PYGB dimers, glycogen phosphorylase activity (EC 2.4.1.1)
The PYGM and PYGB forms of glycogen phosphorylase catalyze the reaction of orthophosphate and poly((1,4) alpha glucosyl) glycogenin-1 to form D-glucose 1-phosphate and glycogenin-1. This reaction occurs on the surfaces of cytosolic glycogen granules. The phosphorylated forms of PYGM and PYGB dimers (a form) are catalytically active; the non-phosphorylated dimers (b form) become active when complexed with AMP. In the body, this reaction takes place in tissues other than the liver where its sensitivity to AMP allows glucose mobilization in response to acute energy needs of the individual cell, and hormonally mediated phosphorylation can stimulate increased glucose production, still for use by the individual producing cell, in response to stress signals. These reactions have not been characterized in detail but are inferred to occur from the very close similarity among PGYM, PGYB, and PGYL (Newgard et al. 1989; Rath et al. 2000).
Where:
  GYG1 dimer = complex of 2 GYG1, Mn2+
Evidence (PubMed): 10949035, 2667896
Next: step 14

Step 14. PGM1:Mg2+ isomerises G1P to G6P
G1P → G6P
Takes place in: cytosol
Catalyst: PGM1:Mg2+, phosphoglucomutase activity (EC 5.4.2.2)
Cytosolic phosphoglucomutase 1 (PGM1) catalyzes the reversible conversion of glucose 1-phosphate to glucose 6-phosphate. Two PGM isoenzymes, both monomers, have been identified. PGM1 is the major form found in most tissues except erythrocytes, where PGM2 is abundant (March et al. 1993; Quick et al. 1974).
Where:
  PGM1:Mg2+ = complex of PGM1, Mg2+
Evidence (PubMed): 4829444, 7902568
Follows, from another pathway: GADPH tetramer dehydrogenates GA3P (in Glycolysis); GALT transfers UMP from UDP-Glc to Gal1P to form UDP-Gal (in Galactose catabolism)
Leads on, in another pathway, to: SLC7A4 exchanges G6P for Pi across the ER membrane (in Gluconeogenesis)

Step 15. GAA hydrolyzes lysosomal glycogen
2 H2O + glycogen-GYG1 dimer → 2 Glc + poly((1,4)-alpha-glucosyl)GYG1 dimer
Takes place in: lysosomal lumen
Catalyst: GAA (70, 76 kDa), alpha-glucosidase activity (EC 3.2.1.20)
While most glycogen is cytosolic, glycogen granules are also found in lysosomes, which they are thought to enter by autophagy. Once in lysosomes, the polysaccharide component of the granules is degraded by a single enzyme, lysosomal alpha-glucosidase (GAA), which hydrolyzes both alpha(1,4) and alpha(1,6) linkages to yield free glucose (Brown et al. 1970). The fate of the glycogenin protein component of the granules has not been studied; it is thought to be degraded by the diverse lysosomal proteases (Muller et al. 2012).
Mutations that reduce the activity of GAA are associated with glycogen storage disease type II (Pompe disease) (Hirschhorn & Reuser 2001; Leslie & Tinkle). The most active forms of GAA are 70 and 76 kDa polypeptides generated by removal of both aminoterminal and carboxyterminal fragments (Brown et al. 1970; Hoefsloot et al. 1988; Wisselaar et al. 1993).
Where:
  glycogen-GYG1 dimer = complex of 2 glycogen-GYG1, Mn2+
  GAA (70, 76 kDa) = any of GAA (123-?), GAA (204-?)
Evidence (PubMed): 8420990, 3049072, 21767668, 5264799

Step 16. AKR1E2 reduces 1,5-aF to 1,5-aG
NADPH + 1,5-aF + H+ → 1,5-aG + NADP+
Takes place in: cytosol
Catalyst: AKR1E2, 1,5-anhydro-D-fructose reductase activity (EC 1.1.1.263)
Cytosolic AKR1E2 monomers catalyze the NADP-mediated reduction of 1,5-anhydro-D-fructose (1,5-aF) to 1,5-anhydro-D-glucitol (1,5-aG). Kametami et al. (1996) showed that enzyme(s) in liver extracts generate 1,5-aF from glycogen, and that the 1,5-aF could be reduced to 1,5-aG, a sequence of events that may represent a novel minor pathway for glycogen breakdown.
The molecular details of the generation of 1,5-aF from glycogen have not been worked out, so that process is not annotated here. Studies of pig liver have allowed the identification of AKR1E2 as the enzyme that catalyzes the conversion of 1,5-aF to 1,5-aG and the biochemistry of this reaction has been worked out in detail (Sakuma et al. 1998). More limited studies have identified the mouse (Sakuma & Kubota 2008) and human (Azuma et al. 2004; Nishinaka et al. 2003) homologues of the pig enzyme, allowing annotation of a human reaction to convert 1,5-aF to 1,5-aG.
Much of the 1,5-aG found in plasma appears to derive from dietary sources, and there is no evidence that the molecule is metabolized further (Yamanouichi et al. 1992), so the normal physiological role of this pathway is unclear. Tong et al. (2022) have demonstrated, however, that 1,5-aG binds the S2 subunit of SARS-CoV-2 spike protein and virus treated with 1,5-aG shows a reduced ability to fuse with host cell membranes. This observation, and the subnormal levels of 1,5-aG observed in people with diabetes, suggests a possible molecular basis for the increased susceptibility to severe COVID-19 disease in such people.
Where:
  1,5-aF = 1,5-anhydro-D-fructose
  1,5-aG = 1,5-anhydro-D-glucitol
Evidence (PubMed): 15118078, 35534727, 9504428, 9022716, 12604216, 1514606, 18323634

Participating genes (15): AGL, AKR1E2, CALM1, GAA, GYG1, GYG2, PGM1, PHKA1, PHKA2, PHKB, PHKG1, PHKG2, PYGB, PYGL, PYGM